# deoCABD

Organism: Escherichia coli K-12 MG1655
Source: RegulonDB 14.5
Location: 4617323-4621602, forward strand
Promoter sequences: the transcription start is the capital letter

Genes in order:
1. deoC (b4381): deoxyribose-phosphate aldolase
2. deoA (b4382): thymidine phosphorylase
3. deoB (b4383): phosphopentomutase
4. deoD (b4384): purine nucleoside phosphorylase

Transcription units:
- deoA, deoB, deoD, from promoter deoAp. Weak evidence, PMID 34475859.
- deoB, deoD, from promoter deoBp (sigma70), start -36 from deoB, sequence gcaccggaaagcacaccaactgtctatcgccgtatcagcgaataacggtatactgatctgAtcatttaaatttgaagcact; ends at a mapped terminator. Strong evidence, PMID 6087276, 31964733.
- deoC, deoA, deoB, deoD, from promoter deoCp1 (sigma70), start -644 from deoC, sequence gaggtaacgccagaaacgttttattcgaacatcgatctcgtcttgtgttagaattctaacAtacggttgcaacaacgcatc; repressed by DeoR; ends at a mapped terminator. Strong evidence, PMID 6780756, 810659.
- deoC, deoA, deoB, deoD, from promoter deoCp2 (sigma70), start -45 from deoC, sequence gatttccttaattgtgatgtgtatcgaagtgtgttgcggagtagatgttagaatactaacAaactcgcaaggtgaatttta; activated by Fis, CRP-cyclic-AMP; repressed by CytR, ModE-molybdate, DeoR, CRP-cyclic-AMP; ends at a mapped terminator. Strong evidence, PMID 810659, 6780756, 9155036, 1655726, 8736525, 20000490, 11574471, 2170326, 32385082, 1962841, 8221894, 8969182, 9466254, 12667072, 1649947, 1327747, 8394345, 10347150, 12391883, 10766824.
